Data on one enzyme class from the literature (BRENDA) (part 2 of 6)
Reaction: RH + H2O2 = ROH + H2O

Substrates and products (continued):
- 5-nitro-1,3-benzodioxole + H2O2 -> 4-nitrocatechol + formic acid + H2O; Cyclocybe aegerita, Chaetomium globosum, Chaetomium globosum ATCC 6205, Coprinellus radians, Marasmius rotula, Hypoxylon sp. EC38 [Molina-Espeja 2014, Poraj-Kobielska 2015, Kiebist 2017, Hofrichter 2014, Molina-Espeja 2015, Mate 2017, Rotilio 2021]
- 5-nitro-1,3-benzodioxole + H2O2 -> 4-nitrocatechol + H2O; Chaetomium globosum, Coprinellus radians, Cyclocybe aegerita, Marasmius rotula, Candolleomyces aberdarensis, Coprinopsis verticillata, Marasmius wettsteinii [Kinner 2021, Mireles 2021, Jacob 2021]
- 5-nitro-1,3-benzodioxole + H2O2 -> ?; Thermothelomyces thermophilus [Knorrscheidt 2021a]
- 6-bromoindole + H2O2 -> 6-bromo-2-oxindole + 3-oxo-6-bromoindole + H2O; Coprinopsis cinerea, Humicola insolens, Cyclocybe aegerita [Ullrich 2021]
- 7,11-epoxymegastigma-5(6)-en-9-one + H2O2 -> 4-hydroxy-7,11-epoxymegastigma-5(6)-en-9-one + H2O; Coprinopsis cinerea, Humicola insolens, Chaetomium globosum, Cyclocybe aegerita, Marasmius rotula, Daldinia caldariorum [Babot 2020]
- [(1Z)-prop-1-en-1-yl]benzene + H2O2 -> (2Z)-3-phenylprop-2-en-1-ol + (2Z)-3-phenylprop-2-enal + H2O; Thermothelomyces thermophilus [Knorrscheidt 2021b]
- acetanilide + H2O2 -> paracetamol + H2O; Coprinellus radians, Cyclocybe aegerita, Marasmius rotula [Hofrichter 2014]
- allylbenzylether + H2O2 -> ? + H2O (lowest turnover number); Cyclocybe aegerita [Mireles 2021]
- alpha-damascone + H2O2 -> 3-hydroxy-alpha-damascone + 10-hydroxy-alpha-damascone + 4-epoxy-alpha-damascone + H2O; Coprinopsis cinerea, Humicola insolens, Chaetomium globosum, Cyclocybe aegerita, Marasmius rotula, Daldinia caldariorum [Babot 2020]
- alpha-ionone + H2O2 -> 3-hydroxy-alpha-ionone + 4-epoxy-alpha-ionone + H2O (i.e. rac-(3E)-4-(2,6,6-trimethyl-2-cyclohexen-1-yl)-3-buten-2-one); Coprinopsis cinerea, Humicola insolens, Chaetomium globosum, Cyclocybe aegerita, Marasmius rotula, Daldinia caldariorum [Babot 2020]
- anisaldehyde + H2O2 -> ? + H2O; Cyclocybe aegerita [Ullrich 2004]
- anisyl alcohol + H2O2 -> anisaldehyde + H2O; Cyclocybe aegerita [Hofrichter 2006, Ullrich 2004]
- anthracene + H2O2 -> mono-hydroxylated anthracene + dihydroxylated anthracene; Coprinellus radians [Aranda 2010]
- anthracene + H2O2 -> mono-hydroxylated anthracene + dihydroxylated anthracene (the enzyme almost completely converts anthracene within 6 h); Cyclocybe aegerita [Aranda 2010]
- benzaldehyde + H2O2 -> benzoic acid + H2O; Cyclocybe aegerita [Ullrich 2004, Kinne 2010, Ullrich 2005]
- benzene + H2O2 -> phenol + H2O; Coprinellus radians, Cyclocybe aegerita, Marasmius rotula [Hofrichter 2014]
- benzene + H2O2 -> phenol + H2O (product: oxygenation of the unactivated aromatic ring of benzene with hydrogen peroxide as co-substrate. Reaction proceeds via an initial epoxide intermediate that re-aromatizes in aqueous solution to form phenol. Second and third [per]oxygenation is also observed and results in the formation of further hydroxylation and following [per]oxidation products hydroquinone and p-benzoquinone, catechol and o-benzoquinone as well as 1,2,4-trihydroxybenzene and hydroxy-p-benzoquinone, respectively. The origin of the oxygen atom incorporated into benzene or phenol is the peroxide); Cyclocybe aegerita [Karich 2013]
- benzyl alcohol + H2O2 -> benzaldehyde + H2O; Cyclocybe aegerita, Coprinellus radians, Marasmius rotula, Hypoxylon sp. EC38, Achaetomiella virescens, Daldinia caldariorum, Candolleomyces aberdarensis [Hofrichter 2006, Ullrich 2004, Anh 2007, Kluge 2007, Kinne 2010, Ullrich 2005, Groebe 2011, Molina-Espeja 2014, Hofrichter 2014, Molina-Espeja 2015, Rotilio 2021, Linde 2020, de Santos 2021]
- benzyloxyacetaldehyde + H2O2 -> ? + H2O (high turnover number); Cyclocybe aegerita [Mireles 2021]
- beta-damascone + H2O2 -> 4-hydroxy-beta-damascone + 10-hydroxy-beta-damascone + 3-hydroxy-beta-damascone + H2O; Coprinopsis cinerea, Humicola insolens, Chaetomium globosum, Cyclocybe aegerita, Marasmius rotula, Daldinia caldariorum [Babot 2020]
- beta-ionone + H2O2 -> 4-hydroxy-beta-ionone + 3-hydroxy-beta-ionone + 2-hydroxy-beta-ionone + 13-hydroxy-beta-ionone + 10-hydroxy-beta-ionone + H2O (i.e. rac-(3E)-4-(2,6,6-trimethyl-2-cyclohexen-1-yl)-3-buten-2-one); Coprinopsis cinerea, Humicola insolens, Chaetomium globosum, Cyclocybe aegerita, Marasmius rotula, Daldinia caldariorum [Babot 2020]
- carbamazepine + H2O2 -> 3-hydroxycarbamazepine + H2O; Coprinellus radians, Cyclocybe aegerita, Marasmius rotula [Hofrichter 2014]
- cholecalciferol + H2O2 -> 25-hydroxycholecalciferol + 24-hydroxycholecalciferol + 26,27-hydroxycholecalciferol + H2O; Coprinopsis cinerea, Cyclocybe aegerita [Lucas 2015]
- cis-2-butene + H2O2 -> 2,3-dimethyloxirane + H2O (product: sole product); Cyclocybe aegerita [Peter 2013]
- cortisone + H2O2 -> cortisone 21-gem-diol + cortisone 21-oic acid + adrenosterone + H2O; Marasmius rotula, Marasmius wettsteinii, Marasmius wettsteinii DSM 106021 [Ullrich 2018]
- cortisone 21-al + H2O2 -> cortisone 21-oic acid + H2O; Marasmius rotula, Marasmius wettsteinii, Marasmius wettsteinii DSM 106021 [Ullrich 2018]
- cyclohexane + H2O2 -> ? + H2O; Cyclocybe aegerita [Peter 2013]
- cyclohexane + H2O2 -> cyclohexanol + 7-oxabicyclo[4.1.0]heptane + H2O; Thermothelomyces thermophilus [Knorrscheidt 2021b]
- cyclohexane + H2O2 -> cyclohexanol + cyclohexanone + ?; Cyclocybe aegerita [Poraj-Kobielska 2015]
- cyclohexane + H2O2 -> cyclohexanol + H2O; Coprinellus radians, Cyclocybe aegerita, Marasmius rotula, Coprinopsis cinerea [Hofrichter 2014, Peter 2014]
- cyclohexanol + H2O2 -> cyclohexanone + H2O; Coprinellus radians, Cyclocybe aegerita, Marasmius rotula, Coprinopsis cinerea [Hofrichter 2014, Peter 2014]
- cyclohexene + H2O2 -> 7-oxabicyclo[4.1.0]heptane + H2O; Thermothelomyces thermophilus [Knorrscheidt 2021b]
- cyclohexene + H2O2 -> cyclohex-2-en-1-ol + 7-oxabicyclo[4.1.0]heptane + H2O (product: 55% epoxide product); Cyclocybe aegerita [Peter 2013]
- cyclohexene + H2O2 -> cyclohexene oxide + H2O; Hypoxylon sp. EC38 [Rotilio 2021]
- daidzein + H2O2 -> 6-hydroxydaidzein + H2O; Coprinellus radians, Cyclocybe aegerita, Marasmius rotula [Hofrichter 2014]
- dibenzofuran + H2O2 -> 3-hydroxy-dibenzofuran + monohydroxylated dibenzofuran + 2,3-dihydroxydibenzofuran + 3,7-dihydroxydibenzofuran + dihydroxylated dibenzofuran + trihydroxylated dibenzofuran + H2O; Cyclocybe aegerita, Coprinellus radians [Aranda 2010]
- dibenzothiophene + H2O2 -> ? (in vivo Agrocybe aegerita peroxygenase oxidizes dibenzothiophene (0.11 mM) by 100% within 16 days into eight different metabolites. Among the latter are mainly S-oxidation products (dibenzothiophene sulfoxide, dibenzothiophene sulfone) and in lower amounts ring-hydroxylation compounds (e.g., 2-hydroxy-dibenzothiophene). In vitro a total of 19 oxygenation products are detected after dibenzothiophene conversion by the purified peroxygenase with ring hydroxylation favored over S-oxidation with 2-hydroxy-dibenzothiophene as major product); Cyclocybe aegerita [Aranda 2009]
- dibenzothiophene + H2O2 -> ? (in vivo Coprinellus radians peroxygenase converts about 60% of dibenzothiophene into dibenzothiophene sulfoxide and dibenzothiophene sulfone as the sole metabolites. In vitro a total of seven oxygenation products are detected after dibenzothiophene conversion by the purified peroxygenase with dibenzothiophene sulfoxide as major product); Coprinellus radians [Aranda 2009]
- dibenzylether + H2O2 -> ? + H2O (highest turnover number); Cyclocybe aegerita [Mireles 2021]
- diclofenac + H2O2 -> 4'-hydroxydiclofenac + H2O; Coprinellus radians, Cyclocybe aegerita, Marasmius rotula [Hofrichter 2014]
- diclofenac + H2O2 -> ?; Cyclocybe aegerita [Poraj-Kobielska 2015]
- diethyl ether + H2O2 -> acetaldehyde + ethanol + H2O; Cyclocybe aegerita [Kinne 2009]
- diethyl ether + H2O2 -> ethanol + acetaldehyde + H2O; Coprinellus radians, Cyclocybe aegerita, Marasmius rotula [Hofrichter 2014]
- dimethoxy-5-nitrobenzene + H2O2 -> ?; Cyclocybe aegerita [Poraj-Kobielska 2015]
- dimethylene-5-nitrobenzene + H2O2 -> ?; Cyclocybe aegerita [Poraj-Kobielska 2015]
- docosa-4,7,10,13,16,19-hexaenoic acid + H2O2 -> 19,20-epoxydocosa-4,7,10,13,16-pentaenoic acid + H2O (more than 99% conversion); Cyclocybe aegerita, Cyclocybe aegerita TM-A1 [Gonzalez-Benjumea 2021]
- docosa-7,10,13,16,19-pentaenoic acid + H2O2 -> 19,20-epoxydocosa-7,10,13,16-tetraenoic acid + H2O (more than 99% conversion); Cyclocybe aegerita, Cyclocybe aegerita TM-A1 [Gonzalez-Benjumea 2021]
- docosa-7,10,13,16-tetraenoic acid + H2O2 -> 16,17-epoxydocosa-7,10,13-trienoic acid + H2O (adrenic acid, more than 99% conversion); Achaetomiella virescens [Gonzalez-Benjumea 2021]
- eicosa-11,14,17-trienoic acid + H2O2 -> 17,18-epoxyeicosa-11,14-dienoic acid + H2O (more than 99% conversion); Cyclocybe aegerita, Cyclocybe aegerita TM-A1 [Gonzalez-Benjumea 2021]
- eicosa-5,8,11,14,17-pentaenoic acid + H2O2 -> 17,18-epoxyeicosa-5,8,11,14-tetraenoic acid + H2O (more than 99% conversion); Cyclocybe aegerita, Cyclocybe aegerita TM-A1 [Gonzalez-Benjumea 2021]
- eicosa-5,8,11,14-tetraenoic acid + H2O2 -> 14,15-epoxyeicosa-5,8,11-trienoic acid + H2O (94% conversion); Achaetomiella virescens [Gonzalez-Benjumea 2021]
- eicosa-8,11,14-trienoic acid + H2O2 -> 14,15-epoxyeicosa-8,11-dienoic acid + H2O (dihomo-gamma-linoleic acid, 96% conversion); Achaetomiella virescens [Gonzalez-Benjumea 2021]
- ergocalciferol + H2O2 -> 25-hydroxyergocalciferol + H2O; Coprinopsis cinerea, Cyclocybe aegerita [Lucas 2015]
- erucic acid + H2O2 -> ? + H2O; Chaetomium globosum, Marasmius rotula [Aranda 2018b]
- ethenylbenzene + H2O2 -> (2S)-2-phenyloxirane + H2O; Hypoxylon sp. EC38 [Rotilio 2021]
- ethenylbenzene + H2O2 -> 2-phenyloxirane + H2O; Thermothelomyces thermophilus [Knorrscheidt 2021b]
- ethylbenzene + H2O2 -> (1R)-1-phenylethanol + acetophenone + H2O (39% conversion); Hypoxylon sp. EC38 [Rotilio 2021]
- ethylbenzene + H2O2 -> (R)-1-phenylethanol (product: 95% conversion, 99% enantiomeric excess); Cyclocybe aegerita [Kluge 2012]
- ethylbenzene + H2O2 -> (R)-phenylethanol + H2O; Coprinellus radians, Cyclocybe aegerita, Marasmius rotula [Hofrichter 2014]
- ethylbenzene + H2O2 -> 1-phenylethanol + H2O (product: 1-phenylethanol is the major product); Sulfurisphaera tokodaii, Sulfurisphaera tokodaii 7 [Hayakawa 2014a]
- flavone + H2O2 -> 6-hydroxyflavone + H2O; Coprinellus radians, Cyclocybe aegerita, Marasmius rotula [Hofrichter 2014]
- fluorene + H2O2 -> 2-hydroxyfluorene + 9-fluorenol + dihydroxylated fluorene + monohydroxylated fluorenone + trihydroxylated fluorene + H2O; Cyclocybe aegerita [Aranda 2010]
- fluorene + H2O2 -> 9-fluorenone + 2-hydroxyfluorene + 9-fluorenol + dihydroxylated fluorene + monohydroxylated fluorenone + trihydroxylated fluorene + H2O (the enzyme oxygenates fluorene at the non-aromatic C9-carbon); Coprinellus radians [Aranda 2010]
- fluorene + H2O2 -> 9-hydroxyfluorene + H2O; Coprinellus radians [Hofrichter 2014]
- fluorene + H2O2 -> ?; Cyclocybe aegerita, Marasmius rotula [Hofrichter 2014]
- heneicosa-6,9,12,15,18-pentaenoic acid + H2O2 -> 18,19-epoxyheneicosa-6,9,12,15-tetraenoic acid + H2O (more than 99% conversion); Cyclocybe aegerita, Cyclocybe aegerita TM-A1 [Gonzalez-Benjumea 2021]
- hexadeca-7,10,13-trienoic acid + H2O2 -> 13,14-epoxyhexadeca-7,10-dienoic acid + H2O (more than 99% conversion); Cyclocybe aegerita [Gonzalez-Benjumea 2021]
- indole + H2O2 -> 2-oxindole + indoxyl + H2O; Coprinopsis cinerea, Humicola insolens, Cyclocybe aegerita [Ullrich 2021]
- indole + H2O2 -> ?; Hypoxylon sp. EC38 [Rotilio 2021]
- indole + H2O2 -> indigo + H2O; Hypoxylon sp. EC38 [Rotilio 2021]
- indoline + H2O2 -> 3-hydroxyindoline + H2O; Coprinopsis cinerea, Humicola insolens, Cyclocybe aegerita [Ullrich 2021]
- isophorone + H2O2 -> (S)-4-hydroxyisophorone + 7-hydroxyisophorone + 7-formylisophorone + 4-ketoisophorone + H2O (72% conversion, reaction with 0.0001 mM enzyme and 5 mM H2O2); Cyclocybe aegerita, Cyclocybe aegerita TM-A1 [Aranda 2019]
- isophorone + H2O2 -> (S)-4-hydroxyisophorone + 7-hydroxyisophorone + 7-formylisophorone + 4-ketoisophorone + H2O (96% conversion, reaction with 0.00025 mM enzyme and 5 mM H2O2); Cyclocybe aegerita, Cyclocybe aegerita TM-A1 [Aranda 2019]
- isophorone + H2O2 -> 4-hydroxyisophorone + 4-ketoisophorone + 7-formylisophorone + H2O (84% conversion, reaction with 0.0001 mM enzyme and 2.5 mM H2O2); Humicola insolens [Aranda 2019]
- isophorone + H2O2 -> 4-hydroxyisophorone + 4-ketoisophorone + H2O (100% conversion, reaction with 0.0005 mM enzyme and 5 mM H2O2); Humicola insolens [Aranda 2019]
- isophorone + H2O2 -> 4-hydroxyisophorone + 4-ketoisophorone + H2O (95% conversion, reaction with 0.0001 mM enzyme and 2.5 mM H2O2); Chaetomium globosum, Chaetomium globosum DSM 62110 [Aranda 2019]
- isophorone + H2O2 -> 4-ketoisophorone + H2O (100% conversion, reaction with 0.0005 mM enzyme and 5 mM H2O2); Chaetomium globosum, Chaetomium globosum DSM 62110 [Aranda 2019]
- lauric acid + H2O2 -> 11-hydroxylauric acid + 10-hydroxylauric acid + H2O (product: 57% omega-1 product, 43% omega-2 product); Coprinopsis cinerea [Babot 2013]
- lauric acid + H2O2 -> omega-1-hydroxylauric acid + omega-2-hydroxylauric acid + omega-hydroxylauric acid + H2O; Coprinellus radians, Cyclocybe aegerita, Marasmius rotula [Hofrichter 2014]
- lidocaine + H2O2 -> monoglycinexylidede + glycinexylidide + H2O; Coprinellus radians, Cyclocybe aegerita, Marasmius rotula [Hofrichter 2014]
- linoleic acid + H2O2 -> ? + H2O; Chaetomium globosum, Marasmius rotula [Aranda 2018b]
- linoleic acid methyl ester + H2O2 -> ? + H2O; Chaetomium globosum, Marasmius rotula [Aranda 2018b]
- methyl 3,4-dimethoxybenzyl ether + H2O2 -> 3,4-dimethoxybenzaldehyde + methanol + H2O; Cyclocybe aegerita [Kinne 2009, Peter 2013]
- methyl 4-nitrobenzyl ether + H2O2 -> 4-nitrobenzaldehyde + methanol + H2O; Cyclocybe aegerita [Kinne 2009]
- methyl benzoate + H2O2 -> ?; Coprinopsis cinerea, Cyclocybe aegerita, Marasmius rotula [Karich 2016]
- methyl myristate + H2O2 -> methyl 13-hydroxymyristate + methyl 12-hydroxymyristate + methyl 13-oxomyristate + methyl 12-oxomyristate + H2O (product: 21.1% omega-1 hydroxy product, 43.4% omega-2 hydroxy product, plus 24.3% omega-1 keto product, 11.3% omega-2 keto product); Coprinopsis cinerea [Babot 2013]
- methyl tert-butyl ether + H2O2 -> formaldehyde + tert-butanol + H2O; Cyclocybe aegerita [Kinne 2009]
- myristic acid + H2O2 -> 13-hydroxymyristic acid + 12-hydroxymyristic acid + H2O (product: 49.5% omega-1 hydroxy product, 43% omega-2 hydroxy product, plus small amounts of corresponding keto products); Coprinopsis cinerea [Babot 2013]
- myristoleic acid + H2O2 -> 12-hydroxymyristoleic acid + H2O (product: 100% omega-2 hydroxy product); Coprinopsis cinerea [Babot 2013]
- myristoleic acid + H2O2 -> ? + H2O; Chaetomium globosum, Marasmius rotula [Aranda 2018b]
- n-butylbenzene + H2O2 -> (R)-1-phenylbutanol (product: 52% conversion, 40% enantiomeric excess); Cyclocybe aegerita [Kluge 2012]
- n-heptane + H2O2 -> 2-heptanol + 3-heptanol + H2O; Coprinellus radians, Cyclocybe aegerita, Marasmius rotula [Hofrichter 2014]
- n-pentylbenzene + H2O2 -> 1-phenylpentanol (product: 8.4% conversion, 99% enantiomeric excess); Cyclocybe aegerita [Kluge 2012]
- N-phthaloyl-phenethylamine + H2O2 -> 2-(2-hydroxy-2-phenylethyl)-1H-isoindole-1,3(2H)-dione + H2O; Coprinopsis cinerea, Chaetomium globosum, Leptoxyphium fumago, Cyclocybe aegerita, Marasmius rotula, Thermothelomyces thermophilus, Galerina marginata [Puellmann 2021]
- naphthalene + H2O2 -> 1-naphthol + 2-naphthol + 1,4-naphthoquinone + H2O (the enzyme regioselectively hydroxylates naphthalene to 1-naphthol and traces of 2-naphthol (ratio 36:1)); Cyclocybe aegerita [Ullrich 2005]
- naphthalene + H2O2 -> 1-naphthol + 2-naphthol + H2O (naphthalene is regioselectively converted into 1-naphthol and 2-naphthol at a ratio of 12:1); Cyclocybe aegerita [Ullrich 2009]
- naphthalene + H2O2 -> 1-naphthol + H2O; Coprinellus radians, Cyclocybe aegerita, Chaetomium globosum, Chaetomium globosum ATCC 6205, Marasmius rotula, Candolleomyces aberdarensis, Coprinopsis verticillata, Marasmius wettsteinii [Anh 2007, Molina-Espeja 2016, Kiebist 2017, Hofrichter 2014, Kinner 2021]
- naphthalene + H2O2 -> 1-naphthol + H2O (product: in addition to 1-naphthol a smaller amount of naphthalene is converted to 2 naphthol dependent on pH, at pH 7.0-8.0 3% 2-naphthol and 97% 1-naphthol are formed while at pH 3.0 18% 2-naphthol and 82% 1-naphthol are formed. Traces of 1-naphthol are later oxidized to 1,4-naphthoquinone); Cyclocybe aegerita [Kluge 2007]
- naphthalene + H2O2 -> ?; Cyclocybe aegerita, Hypoxylon sp. EC38, Achaetomiella virescens, Daldinia caldariorum [Hofrichter 2006, Peng 2010, Rotilio 2021, Linde 2020]
- naphthalene + H2O2 -> ? + H2O; Marasmius rotula [Groebe 2011]
- naphthalene + H2O2 -> naphthalene 1,2-oxide + H2O; Cyclocybe aegerita [Peter 2013]
- naphthalene + H2O2 -> naphthalene 1,2-oxide + H2O (the enzyme selectively hydroxylates the aromatic ring of naphthalene; product: naphthalene 1,2-oxide is the primary product of Agrocybe aegerita peroxidase/peroxygenase-catalyzed oxygenation of naphthalene); Cyclocybe aegerita [Kluge 2009]
- naphthalene + H2O2 -> naphthalene-1,4-dione + 2-hydroxynaphthalene-1,4-dione + H2O (reaction is performed by mutant enzyme F59Q/L60F/S159G); Thermothelomyces thermophilus [Knorrscheidt 2021a]
- naphthalene + H2O2 -> naphthol + 1,4-naphthoquinone + H2O; Coprinopsis cinerea, Chaetomium globosum, Leptoxyphium fumago, Cyclocybe aegerita, Marasmius rotula, Thermothelomyces thermophilus, Galerina marginata [Puellmann 2021]
- octadeca-6,9,12,15-tetraenoic acid + H2O2 -> 15,16-epoxyoctadeca-6,9,12-trienoic acid + H2O (stearidonic acid, more than 99% conversion); Cyclocybe aegerita [Gonzalez-Benjumea 2021]
- octane + H2O2 -> 3-octanol + 2-octanol + 4-octanol + H2O; Thermothelomyces thermophilus [Knorrscheidt 2021b]
- octyl octanoate + H2O2 -> octyl 7-hydroxyoctanoate + octyl 6-hydroxyoctanoate + H2O (product: 49.7% omega-1 hydroxy product, 50.3% omega-2 hydroxy product); Coprinopsis cinerea [Babot 2013]
- oleic acid + H2O2 -> 17-hydroxyoleic acid + 16-hydroxyoleic acid + H2O (product: 33% omega-1 hydroxy product, 66% omega-2 hydroxy product); Coprinopsis cinerea [Babot 2013]
- oleic acid + H2O2 -> ? + H2O; Chaetomium globosum, Marasmius rotula [Aranda 2018b]
- palmitic acid + H2O2 -> 15-hydroxypalmitic acid + 14-hydroxypalmitic acid + H2O (product: 38.4% omega-1 hydroxy product, 52.9% omega-2 hydroxy product, plus small amounts of corresponding keto products); Coprinopsis cinerea [Babot 2013]
- palmitoleic acid + H2O2 -> ? + H2O; Chaetomium globosum, Marasmius rotula [Aranda 2018b]
- phenanthrene + H2O2 -> 4-phenanthrol + 1-phenanthrol + 3-phenanthrol + dihydroxylated phenanthrol + H2O (the enzyme almost completely converts phenantrene within 6 h); Cyclocybe aegerita [Aranda 2010]
- phenol + bromide -> 2-bromophenol + 4-bromophenol (phenol is brominated to 2- and 4-bromophenol (ratio 1:4)); Cyclocybe aegerita [Ullrich 2005]
- phenol + chloride -> 4-benzoquinone + 2-chlorophenol (the chlorinating activity is by orders of magnitude lower than the brominating activity, 4-benzoquinone is the major product while only traces of 2-chlorophenol (1%) and no 4-chlorophenol are detectable); Cyclocybe aegerita [Ullrich 2005]
- phenol + H2O2 -> hydroquinone + catechol + H2O; Coprinellus radians, Cyclocybe aegerita, Marasmius rotula [Hofrichter 2014]
- phenol + KBr -> 4-bromophenol + 2-bromophenol (the Agrocybe aegerita peroxidase has also strong brominating activity); Cyclocybe aegerita [Hofrichter 2006]
- phenylbutane + H2O2 -> 1-phenylbutan-1-ol + H2O; Coprinopsis cinerea, Chaetomium globosum, Leptoxyphium fumago, Cyclocybe aegerita, Marasmius rotula, Thermothelomyces thermophilus, Galerina marginata [Puellmann 2021]
- phenylethane + H2O2 -> 1-phenylethan-1-ol + H2O; Coprinopsis cinerea, Chaetomium globosum, Leptoxyphium fumago, Cyclocybe aegerita, Marasmius rotula, Thermothelomyces thermophilus, Galerina marginata [Puellmann 2021]
- phenylpentane + H2O2 -> 1-phenylpentan-1-ol + H2O; Coprinopsis cinerea, Chaetomium globosum, Leptoxyphium fumago, Cyclocybe aegerita, Marasmius rotula, Thermothelomyces thermophilus, Galerina marginata [Puellmann 2021]
- phenylpropane + H2O2 -> 1-phenylpropan-1-ol + H2O; Coprinopsis cinerea, Chaetomium globosum, Leptoxyphium fumago, Cyclocybe aegerita, Marasmius rotula, Thermothelomyces thermophilus, Galerina marginata [Puellmann 2021]
- pinosylvin + H2O2 -> oxyresveratrol + oxypinosylvin + resveratrol + H2O; Coprinopsis cinerea [Aranda 2018a]
- pinosylvin + H2O2 -> oxyresveratrol + resveratrol + H2O; Cyclocybe aegerita [Aranda 2018a]
- prednisone + H2O2 -> ? + H2O; Marasmius rotula, Marasmius wettsteinii [Ullrich 2018]
- propane + H2O2 -> isopropanol + H2O; Coprinellus radians, Cyclocybe aegerita, Marasmius rotula [Hofrichter 2014]
- propene + H2O2 -> 2-methyloxirane + H2O (product: 100% epoxide product); Cyclocybe aegerita [Peter 2013]
- propranolol + H2O2 -> 5-hydroxypropranolol + H2O; Coprinellus radians, Cyclocybe aegerita, Marasmius rotula [Hofrichter 2014]
- propylbenzene + H2O2 -> (R)-1-phenylpropanol (product: 64% conversion, 99% enantiomeric excess); Cyclocybe aegerita [Kluge 2012]
- pyrene + H2O2 -> 1-pyrenol + H2O (13% of pyrene is oxidized within 8 h); Coprinellus radians [Aranda 2010]
- pyrene + H2O2 -> 1-pyrenol + H2O (45% of pyrene is oxidized within 8 h); Cyclocybe aegerita [Aranda 2010]
- pyridine + H2O2 -> pyridine N-oxide + H2O; Cyclocybe aegerita, Coprinellus radians, Marasmius rotula [Peter 2013, Hofrichter 2014]
- pyridine + H2O2 -> pyridine N-oxide + H2O (100% conversion); Cyclocybe aegerita [Ullrich 2008]
- resveratrol + H2O2 -> oxyresveratrol + H2O; Coprinopsis cinerea, Cyclocybe aegerita [Aranda 2018a]
- SAR548304 + H2O2 -> ?; Marasmius rotula [Kiebist 2015]
- sildenafil + H2O2 -> N-desmethylsildenafil + formaldehyde + H2O; Coprinellus radians, Cyclocybe aegerita, Marasmius rotula [Hofrichter 2014]
- stearic acid + H2O2 -> 17-hydroxystearic acid + 16-hydroxystearic acid + H2O (product: 31.5% omega-1 hydroxy product, 50% omega-2 hydroxy product, plus small amounts of corresponding keto products); Coprinopsis cinerea [Babot 2013]
- styrene + H2O2 -> styrene oxide + H2O; Coprinopsis cinerea, Chaetomium globosum, Leptoxyphium fumago, Cyclocybe aegerita, Marasmius rotula, Thermothelomyces thermophilus, Galerina marginata [Puellmann 2021]
- testosterone + H2O2 -> 17beta-hydroxy-4,5-epoxy-5beta-androstan-3-one + 16alpha,17beta-dihydroxyandrost-4-en-3-one + H2O; Chaetomium globosum [Kiebist 2017]
- tetracosa-6,9,12,15,18,21-hexaenoic acid + H2O2 -> 21,22-epoxytetracosa-6,9,12,15,18-pentaenoic acid + H2O (nisinic acid, more than 99% conversion); Cyclocybe aegerita [Gonzalez-Benjumea 2021]
- tetradecane + H2O2 -> 2-hydroxytetradecane + 3-hydroxytetradecane + 2,13-dihydroxytetradecane + 2,12-dihydroxytetradecane + 3,12-dihydroxytetradecane + 12-hydroxy2-ketotetradecane (product: reaction in 20% acetone, 120 min, 1% 2-hydroxytetradecane + 1.9% 3-hydroxytetradecane + 1.7% 2,13-dihydroxytetradecane + 9.5% 2,12-dihydroxytetradecane + 15% 3,12-dihydroxytetradecane + 70% 12-hydroxy-2-oxotetradecane. Reaction in 40% acetone, 120 min, 27% 2-hydroxytetradecane + 36% 3-hydroxytetradecane + 8.2% 2,13-dihydroxytetradecane + 14.2% 2,12-dihydroxytetradecane + 8.2% 3,12-dihydroxytetradecane + 6.3% 12-hydroxy2-ketotetradecane); Coprinopsis cinerea [Babot 2013]
- tetradecanol + H2O2 -> 13-hydroxytetradecanol + 12-hydroxytetradecanol + stearic acid + 13-hydroxystearic acid + 12-hydroxystearic acid + H2O (product: 30 min reaction, 6.4% 13-hydroxytetradecanol, 7.2% 12-hydroxytetradecanol, 75.8% stearic acid, 5.9% 13-hydroxystearic acid, 4.7%12-hydroxystearic acid. 120 min reaction, 4.1% 13-hydroxytetradecanol, 5.9% 12-hydroxytetradecanol, 47.2% stearic acid, 23.8% 13-hydroxystearic acid, 19.4% 12-hydroxystearic acid); Coprinopsis cinerea [Babot 2013]
- tetrahydro-2H-pyran + H2O2 -> 5-hydroxypentanal + H2O; Cyclocybe aegerita [Kinne 2009]
- tetrahydrofuran + H2O2 -> 4-hydroxybutanal + H2O; Cyclocybe aegerita, Coprinellus radians, Marasmius rotula [Kinne 2009, Hofrichter 2014]
- toluene + H2O2 -> 4-cresol + 2-cresol + methyl 4-benzoquinone + H2O; Cyclocybe aegerita [Ullrich 2005]
- toluene + H2O2 -> 4-cresol + 2-cresol + methyl-4-benzoquinone + H2O; Cyclocybe aegerita [Hofrichter 2006]
- toluene + H2O2 -> ?; Cyclocybe aegerita [Peng 2010]
- toluene + H2O2 -> benzyl alcohol + benzaldehyde + benzoic acid + 2-cresol + 4-cresol + methylhydroquinone + H2O (all peroxygenase fractions oxygenate toluene at both the side chain and the aromatic ring with a ratio of side chain versus aromatic hydroxylation of about 2:1 in all cases); Cyclocybe aegerita [Ullrich 2009]
- toluene + H2O2 -> benzyl alcohol + H2O; Cyclocybe aegerita [Ullrich 2005]
- toluene + H2O2 -> benzyl alcohol + H2O (the initial product of toluene oxidation is benzyl alcohol, which then declines with concomitant production of benzaldehyde, which in turn declines with concomitant production of benzoic acid. The reactions proceed stepwise with total conversions of 93% for toluene); Cyclocybe aegerita [Kinne 2010]
- toluene + H2O2 -> o-cresol + p-cresol + H2O; Coprinellus radians, Cyclocybe aegerita, Marasmius rotula [Hofrichter 2014]
- trans-2-butene + H2O2 -> 2,3-dimethyloxirane + H2O (product: sole product); Cyclocybe aegerita [Peter 2013]
- trans-stilbene + H2O2 -> 4,4'-dihydroxy-trans-stilbene + tri-hydroxylated trans-stilbene + H2O; Coprinopsis cinerea, Cyclocybe aegerita, Marasmius rotula [Aranda 2018a]
- trans-stilbene + H2O2 -> trans-stilbene epoxide + H2O; Chaetomium globosum [Aranda 2018a]
- vanillyl alcohol + H2O2 -> vanillaldehyde + H2O; Cyclocybe aegerita [Hofrichter 2006]
- veratraldehyde + H2O2 -> veratric acid + H2O; Cyclocybe aegerita [Ullrich 2004]
- veratryl alcohol + H2O2 + H+ -> veratraldehyde + H2O; Cyclocybe aegerita, Coprinellus radians, Marasmius rotula [Piontek 2010, Ullrich 2004, Anh 2007, Kluge 2007, Kluge 2009, Pecyna 2009, Aranda 2010, Ullrich 2009, Ullrich 2005, Ullrich 2008, Groebe 2011]
- veratryl alcohol + H2O2 -> 3,4-dimethoxybenzaldehyde + 3,4-dimethoxybenzoic acid + H2O; Hypoxylon sp. EC38 [Rotilio 2021]

Enzyme: EC 1.11.2.1: unspecific peroxygenase.

References:
[Hofrichter 2006] Hofrichter, M.; Ullrich, R. Heme-thiolate haloperoxidases: versatile biocatalysts with biotechnological and environmental significance (2006), Appl. Microbiol. Biotechnol., 71, 276-288.
[Piontek 2010] Piontek, K.; Ullrich, R.; Liers, C.; Diederichs, K.; Plattner, D.A.; Hofrichter, M. Crystallization of a 45 kDa peroxygenase/peroxidase from the mushroom Agrocybe aegerita and structure determination by SAD utilizing only the haem iron (2010), Acta Crystallogr. Sect. F, 66, 693-698.
[Ullrich 2004] Ullrich, R.; Nuske, J.; Scheibner, K.; Spantzel, J.; Hofrichter, M. Novel haloperoxidase from the agaric basidiomycete Agrocybe aegerita oxidizes aryl alcohols and aldehydes (2004), Appl. Environ. Microbiol., 70, 4575-4581.
[Anh 2007] Anh, D.H.; Ullrich, R.; Benndorf, D.; Svatos, A.; Muck, A.; Hofrichter, M. The coprophilous mushroom Coprinus radians secretes a haloperoxidase that catalyzes aromatic peroxygenation (2007), Appl. Environ. Microbiol., 73, 5477-5485.
[Kluge 2007] Kluge, M.G.; Ullrich, R.; Scheibner, K.; Hofrichter, M. Spectrophotometric assay for detection of aromatic hydroxylation catalyzed by fungal haloperoxidase-peroxygenase (2007), Appl. Microbiol. Biotechnol., 75, 1473-1478.
[Kluge 2009] Kluge, M.; Ullrich, R.; Dolge, C.; Scheibner, K.; Hofrichter, M. Hydroxylation of naphthalene by aromatic peroxygenase from Agrocybe aegerita proceeds via oxygen transfer from H2O2 and intermediary epoxidation (2009), Appl. Microbiol. Biotechnol., 81, 1071-1076.
[Aranda 2009] Aranda, E.; Kinne, M.; Kluge, M.; Ullrich, R.; Hofrichter, M. Conversion of dibenzothiophene by the mushrooms Agrocybe aegerita and Coprinellus radians and their extracellular peroxygenases (2009), Appl. Microbiol. Biotechnol., 82, 1057-1066.
[Pecyna 2009] Pecyna, M.J.; Ullrich, R.; Bittner, B.; Clemens, A.; Scheibner, K.; Schubert, R.; Hofrichter, M. Molecular characterization of aromatic peroxygenase from Agrocybe aegerita (2009), Appl. Microbiol. Biotechnol., 84, 885-897.
[Kinne 2010] Kinne, M.; Zeisig, C.; Ullrich, R.; Kayser, G.; Hammel, K.E.; Hofrichter, M. Stepwise oxygenations of toluene and 4-nitrotoluene by a fungal peroxygenase (2010), Biochem. Biophys. Res. Commun., 397, 18-21.
[Aranda 2010] Aranda, E.; Ullrich, R.; Hofrichter, M. Conversion of polycyclic aromatic hydrocarbons, methyl naphthalenes and dibenzofuran by two fungal peroxygenases (2010), Biodegradation, 21, 267-281.
[Ullrich 2009] Ullrich, R.; Liers, C.; Schimpke, S.; Hofrichter, M. Purification of homogeneous forms of fungal peroxygenase (2009), Biotechnol. J., 4, 1619-1626.
[Peng 2010] Peng, L.; Wollenberger, U.; Hofrichter, M.; Ullrich, R.; Scheibner, K.; Scheller, F.W. Bioelectrocatalytic properties of Agrocybe aegerita peroxygenase (2010), Electrochim. Acta, 55, 7809-7813.
[Ullrich 2005] Ullrich, R.; Hofrichter, M. The haloperoxidase of the agaric fungus Agrocybe aegerita hydroxylates toluene and naphthalene (2005), FEBS Lett., 579, 6247-6250.
[Ullrich 2008] Ullrich, R.; Dolge, C.; Kluge, M.; Hofrichter, M. Pyridine as novel substrate for regioselective oxygenation with aromatic peroxygenase from Agrocybe aegerita (2008), FEBS Lett., 582, 4100-4106.
[Kinne 2009] Kinne, M.; Poraj-Kobielska, M.; Ralph, S.A.; Ullrich, R.; Hofrichter, M.; Hammel, K.E. Oxidative cleavage of diverse ethers by an extracellular fungal peroxygenase (2009), J. Biol. Chem., 284, 29343-29349.
[Groebe 2011] Groebe, G.; Ullrich, R.; Pecyna, M.J.; Kapturska, D.; Friedrich, S.; Hofrichter, M.; Scheibner, K. High-yield production of aromatic peroxygenase by the agaric fungus Marasmius rotula (2011), AMB Express, 1, 31.
[Karich 2013] Karich, A.; Kluge, M.; Ullrich, R.; Hofrichter, M. Benzene oxygenation and oxidation by the peroxygenase of Agrocybe aegerita (2013), AMB Express, 3, 5.
[Babot 2013] Babot, E.D.; del Rio, J.C.; Kalum, L.; Martinez, A.T.; Gutierrez, A. Oxyfunctionalization of aliphatic compounds by a recombinant peroxygenase from Coprinopsis cinerea (2013), Biotechnol. Bioeng., 110, 2323-2332.
[Peter 2013] Peter, S.; Kinne, M.; Ullrich, R.; Kayser, G.; Hofrichter, M. Epoxidation of linear, branched and cyclic alkenes catalyzed by unspecific peroxygenase (2013), Enzyme Microb. Technol., 52, 370-376.
[Hayakawa 2014a] Hayakawa, S.; Matsumura, H.; Nakamura, N.; Yohda, M.; Ohno, H. Identification of the rate-limiting step of the peroxygenase reactions catalyzed by the thermophilic cytochrome P450 from Sulfolobus tokodaii strain 7 (2014), FEBS J., 281, 1409-1416.
[Kluge 2012] Kluge, M.; Ullrich, R.; Scheibner, K.; Hofrichter, M. Stereoselective benzylic hydroxylation of alkylbenzenes and epoxidation of styrene derivatives catalyzed by the peroxygenase of Agrocybe aegerita (2012), Green Chem., 14, 440-446.
[Molina-Espeja 2014] Molina-Espeja, P.; Garcia-Ruiz, E.; Gonzalez-Perez, D.; Ullrich, R.; Hofrichter, M.; Alcalde, M. Directed evolution of unspecific peroxygenase from Agrocybe aegerita (2014), Appl. Environ. Microbiol., 80, 3496-3507 .
[Poraj-Kobielska 2015] Poraj-Kobielska, M.; Peter, S.; Leonhardt, S.; Ullrich, R.; Scheibner, K.; Hofrichter, M. Immobilization of unspecific peroxygenases (EC 1.11.2.1) in PVA/PEG gel and hollow fiber modules (2015), Biochem. Eng. J., 98, 144-150 .
[Kiebist 2015] Kiebist, J.; Holla, W.; Heidrich, J.; Poraj-Kobielska, M.; Sandvoss, M.; Simonis, R.; Groebe, G.; Atzrodt, J.; Hofrichter, M.; Scheibner, K. One-pot synthesis of human metabolites of SAR548304 by fungal peroxygenases (2015), Bioorg. Med. Chem., 23, 4324-4332 .
[Lucas 2015] Lucas, F.; Babot, E.; Canellas, M.; Del Rio, J.; Kalum, L.; Ullrich, R.; Hofrichter, M.; Guallar, V.; Martinez, A.; Gutierrez, A. Molecular determinants for selective C25-hydroxylation of vitamins D2 and D3 by fungal peroxygenases (2015), Catal. Sci. Technol., 6, 288-295 .
[Molina-Espeja 2016] Molina-Espeja, P.; Canellas, M.; Plou, F.J.; Hofrichter, M.; Lucas, F.; Guallar, V.; Alcalde, M. Synthesis of 1-naphthol by a natural peroxygenase engineered by directed evolution (2016), ChemBioChem, 17, 341-349 .
[Kiebist 2017] Kiebist, J.; Schmidtke, K.U.; Zimmermann, J.; Kellner, H.; Jehmlich, N.; Ullrich, R.; Zaender, D.; Hofrichter, M.; Scheibner, K. A peroxygenase from Chaetomium globosum catalyzes the selective oxygenation of testosterone (2017), ChemBioChem, 18, 563-569 .
[Hofrichter 2014] Hofrichter, M.; Ullrich, R. Oxidations catalyzed by fungal peroxygenases (2014), Curr. Opin. Chem. Biol., 19, 116-125 .
[Molina-Espeja 2015] Molina-Espeja, P.; Ma, S.; Mate, D.M.; Ludwig, R.; Alcalde, M. Tandem-yeast expression system for engineering and producing unspecific peroxygenase (2015), Enzyme Microb. Technol., 73-74, 29-33 .
[Peter 2014] Peter, S.; Karich, A.; Ullrich, R.; Groebe, G.; Scheibner, K.; Hofrichter, M. Enzymatic one-pot conversion of cyclohexane into cyclohexanone Comparison of four fungal peroxygenases (2014), J. Mol. Catal. B, 103, 47-51 .
[Karich 2016] Karich, A.; Scheibner, K.; Ullrich, R.; Hofrichter, M. Exploring the catalase activity of unspecific peroxygenases and the mechanism of peroxide-dependent heme destruction (2016), J. Mol. Catal. B, 134, 238-246 .
[Mate 2017] Mate, D.M.; Palomino, M.A.; Molina-Espeja, P.; Martin-Diaz, J.; Alcalde, M. Modification of the peroxygenative peroxidative activity ratio in the unspecific peroxygenase from Agrocybe aegerita by structure-guided evolution (2017), Protein Eng. Des. Sel., 30, 191-198 .
[Rotilio 2021] Rotilio, L.; Swoboda, A.; Ebner, K.; Rinnofner, C.; Glieder, A.; Kroutil, W.; Mattevi, A. Structural and biochemical studies enlighten the unspecific peroxygenase from Hypoxylon sp. EC38 as an efficient oxidative biocatalyst (2021), ACS Catal., 11, 11511-11525 .
[Knorrscheidt 2021a] Knorrscheidt, A.; Soler, J.; Huenecke, N.; Puellmann, P.; Garcia-Borras, M.; Weissenborn, M.J. Accessing chemo- and regioselective benzylic and aromatic oxidations by protein engineering of an unspecific peroxygenase (2021), ACS Catal., 11, 7327-7338 .
[Gonzalez-Benjumea 2021] Gonzalez-Benjumea, A.; Linde, D.; Carro, J.; Ullrich, R.; Hofrichter, M.; Martinez, A.; Gutierrez, A. Regioselective and stereoselective epoxidation of n-3 and n-6 fatty acids by fungal peroxygenases (2021), Antioxidants (Basel), 10, 1888 .
[Linde 2020] Linde, D.; Olmedo, A.; Gonzalez-Benjumea, A.; Estevez, M.; Renau-Minguez, C.; Carro, J.; Fernandez-Fueyo, E.; Gutierrez, A.; Martinez, A. Two new unspecific peroxygenases from heterologous expression of fungal genes in Escherichia coli (2020), Appl. Environ. Microbiol., 86, e02899-19 .
[de Santos 2021] de Santos, P.; Hoang, M.; Kiebist, J.; Kellner, H.; Ullrich, R.; Scheibner, K.; Hofrichter, M.; Liers, C.; Alcalde, M. Functional expression of two unusual acidic peroxygenases from Candolleomyces aberdarensis in yeasts by adopting evolved secretion mutations (2021), Appl. Environ. Microbiol., 87, 1-14 .
[Knorrscheidt 2021b] Knorrscheidt, A.; Soler, J.; Huenecke, N.; Puellmann, P.; Garcia-Borras, M.; Weissenborn, M. Simultaneous screening of multiple substrates with an unspecific peroxygenase enabled modified alkane and alkene oxyfunctionalisations (2021), Catal. Sci. Technol., 11, 6058-6064 .
[Aranda 2018a] Aranda, C.; Ullrich, R.; Kiebist, J.; Scheibner, K.; Del Rio, J.; Hofrichter, M.; Martinez, A.; Gutierrez, A. Selective synthesis of the resveratrol analogue 4,4'-dihydroxy-trans-stilbene and stilbenoids modification by fungal peroxygenases (2018), Catal. Sci. Technol., 8, 2394-2401 .
[Aranda 2019] Aranda, C.; Municoy, M.; Guallar, V.; Kiebist, J.; Scheibner, K.; Ullrich, R.; Del Rio, J.; Hofrichter, M.; Martinez, A.; Gutierrez, A. Selective synthesis of 4-hydroxyisophorone and 4-ketoisophorone by fungal peroxygenases (2019), Catal. Sci. Technol., 9, 1398-1405 .
[Ullrich 2021] Ullrich, R.; Poraj-Kobielska, M.; Herold-Majumdar, O.; Vind, J.; Hofrichter, M. Synthesis of indigo-dyes from indole derivatives by unspecific peroxygenases and their application for in-situ dyeing (2021), Catalysts, 11, 1495 .
[Aranda 2018b] Aranda, C.; Olmedo, A.; Kiebist, J.; Scheibner, K.; del Rio, J.; Martinez, A.; Gutierrez, A. Selective epoxidation of fatty acids and fatty acid methyl esters by fungal peroxygenases (2018), ChemCatChem, 10, 3964-3968 .
[Puellmann 2021] Puellmann, P.; Knorrscheidt, A.; Muench, J.; Palme, P.; Hoehenwarter, W.; Marillonnet, S.; Alcalde, M.; Westermann, B.; Weissenborn, M. A modular two yeast species secretion system for the production and preparative application of unspecific peroxygenases (2021), Commun. Biol., 4, 562 .
[Kinner 2021] Kinner, A.; Rosenthal, K.; Luetz, S. Identification and expression of new unspecific peroxygenases - Recent advances, challenges and opportunities (2021), Front. Bioeng. Biotechnol., 9, 705630 .
[Babot 2020] Babot, E.; Aranda, C.; Del Rio, J.; Ullrich, R.; Kiebist, J.; Scheibner, K.; Hofrichter, M.; Martinez, A.; Gutierrez, A. Selective oxygenation of ionones and damascones by fungal peroxygenases (2020), J. Agric. Food Chem., 68, 5375-5383 .
[Mireles 2021] Mireles, R.; Ramirez-Ramirez, J.; Alcalde, M.; Ayala, M. Ether oxidation by an evolved fungal heme-peroxygenase Insights into substrate recognition and reactivity (2021), J. Fungi (Basel), 7, 608.
[Ullrich 2018] Ullrich, R.; Poraj-Kobielska, M.; Scholze, S.; Halbout, C.; Sandvoss, M.; Pecyna, M.J.; Scheibner, K.; Hofrichter, M. Side chain removal from corticosteroids by unspecific peroxygenase (2018), J. Inorg. Biochem., 183, 84-93 .
[Jacob 2021] Jacob, S.; Bormann, S.; Becker, M.; Antelo, L.; Holtmann, D.; Thines, E. Magnaporthe oryzae as an expression host for the production of the unspecific peroxygenase AaeUPO from the basidiomycete Agrocybe aegerita (2021), MicrobiologyOpen, 10, e1229 .